Regulatory pathway map of roots suffering Mn poisoning in soybean
Transcriptome Sequencing Analysis of Root in Soybean Responding to Mn Poisoning. Ying Liu, et al. Int J Mol Sci. 2023 Aug;24(16). PMC10454639, F11

Regulatory pathway map of roots suffering Mn poisoning in soybean. I: ion transporter-related genes; II: transcription factors; III: hormone-related genes; IV: antioxidant enzymes; V: hormones; and VI: metal ions. Small red arrows express upregulated expression of genes, increased substance content, or increased enzyme activity. Small green arrows express downregulated expression of genes or reduced content of substances

Candidate Homo sapiens genes, from OCR of the figure and alias matching: CAT, CAST, FER
